MNXR117123: salinosporamide A synthase

Reaction: chloroethylmalonyl-CoA + acetyl-CoA + L-3-cyclohex-2'-enylalanine + Acceptor = CO2 + salinosporamide A + a reduced two electron carrier + 2 CoA
Not balanced or not checked.
EC numbers: 2.3.1

The same reaction in each source database:
- MetaCyc RXN-11725 (salinosporamide A synthase): acetyl-CoA + chloroethylmalonyl-CoA + L-3-cyclohex-2'-enylalanine + an oxidized electron carrier + H+ => salinosporamide A + 2 coenzyme A + CO2 + a reduced two electron carrier
- ModelSEED rxn48236 (salinosporamide A synthase): Acetyl-CoA + H+ + Acceptor + chloroethylmalonyl-CoA + L-3-cyclohex-2'-enylalanine = 2 CoA + CO2 + Salinosporamide_A + Donor-H2
